TDRD7: innate immunity interactions
Curated in InnateDB. Organism: Homo sapiens.

- CDKN2A interacts with TDRD7 (physical association). coimmunoprecipitation, epithelial cell, embryonic kidney cell line, PMID 21988832; affinity chromatography technology, PMID 21988832